hemoglobin/transferrin/lactoferrin receptor protein
KEGG ortholog K16087
Symbol: TC.FEV.OM3, tbpA, hemR, lbpA, hpuB, bhuR, hugA, hmbR

## Functional classification
KEGG Orthology (KO) > Brite Hierarchies > Protein families: signaling and cellular processes > Transporters
Transporters > Other transporters > Pores ion channels

## Genes in model organisms
Pseudomonas aeruginosa PAO1: PA1302, phuR, PA4897

## Cross-references
COG: COG1629
TC: 1.B.14.2

## References
Stevens MK et al. A hemoglobin-binding outer membrane protein is involved in virulence expression by Haemophilus ducreyi in an animal model. Infect Immun 64:1724-35 (1996) PMID:8613384
Krewulak KD and Vogel HJ. Structural biology of bacterial iron uptake. Biochim Biophys Acta 1778:1781-804 (2008) doi:10.1016/j.bbamem.2007.07.026
